Text mining of the figure suggests these Homo sapiens genes: IL17A, CHAT, MUC5AC

Caption: Autocrine acetylcholine induced by IL-17A, via NFκB and ERK1/2 pathway activation, promotes MUC5AC and IL-8 synthesis in bronchial epithelial cells. Effect of anticholinergic drugs.
Paper: Autocrine Acetylcholine, Induced by IL-17A via NFκB and ERK1/2 Pathway Activation, Promotes MUC5AC and IL-8 Synthesis in Bronchial Epithelial Cells. Angela Marina Montalbano, et al. Mediators Inflamm. 2016;2016:9063842. PMC4889862, F10
Pathway figure: Autocrine acetylcholine induced by IL-17A, via NFKB and ERK1/2 pathway activation, promotes MUC5AC and IL-8 synthesis in bronchial epithelial cells
